Organism: Shigella flexneri

Member: Ribulose-phosphate 3-epimerase, gene rpe (SF3404), UniProt P0AG10, EC 5.1.3.1
  D-ribulose 5-phosphate = D-xylulose 5-phosphate [RHEA:13677]
  Cofactors: a divalent metal cation
  Evidence for the pathway: by sequence model

Pathway: Carbohydrate degradation in Shigella flexneri.
